Possible Homo sapiens genes, matched automatically to the figure's text: FADD, BID, BAX

Caption: Apoptosis pathways affected by rocaglamides. Apoptotic cell death is regulated by two main pathways: extrinsic (receptor-mediated) and intrinsic (mitochondria-mediated) pathways. The extrinsic pathway involves ligation of death receptors (e.g. CD95 and TRAIL-R) with their ligands (e.g. CD95L and TRAIL) resulting in a sequential activation of caspase-8 and -3, which cleave target proteins leading to apoptosis. This pathway is negatively regulated by the anti-apoptotic protein c-FLIP. Intrinsic stimuli (e.g. anticancer drugs) directly or indirectly activate the mitochondrial pathway by inducing release of cytochrome c and activation of caspase-9. Caspase-9, in turn, activates caspase-3. This death pathway is largely controlled by the pro-apoptotic (e.g. Bax and Bak) and anti-apoptotic (e.g. Mcl-1, Bcl-2 and Bcl-xL) proteins. Activated caspase-8 may induce cleavage of Bid, which induces translocation of Bax and/or Bak to the mitochondrial membrane and amplifies the mitochondrial apoptosis pathway. Bid cleavage can be also induced by activated p38 and JNK. Several rocaglamides can activate p38 and JNK leading to Bid cleavage. Rocaglamides can also directly inhibit protein synthesis by interfering with eIF4A (see ) or indirectly through inhibition of the MEK-ERK-eIF4E pathway. Protein synthesis inhibition will lead to down-regulation of short-lived anti-apoptotic proteins such as c-FLIP and Mcl-1. Furthermore, rocaglamides may further increase T-cell-receptor (TCR)-mediated activation of p38 and JNK leading to down-regulation of NF-AT activity and up-regulation of AP-1 activity. This event results in up-regulation of CD95L promoter activity and suppression of c-FLIP promoter activity leading to enhancing activation-induced-cell-death
Paper: Chemistry and Biology of Rocaglamides (= Flavaglines) and Related Derivatives from Aglaia Species (Meliaceae). Sherif S. Ebada, et al. Prog Chem Org Nat Prod. ;94:1-58. PMC4157394, F13
Pathway figure: Apoptosis pathways affected by rocaglamides
